Heme O biosynthesis in Herminiimonas arsenicoxydans

Class: Porphyrin-containing compound metabolism

Sub-pathway: heme O from protoheme
Step 1 of 1: Protoheme IX farnesyltransferase, gene ctaB (HEAR2910), UniProt A4G936, EC 2.5.1.141
  heme b + (2E,6E)-farnesyl diphosphate + H2O = Fe(II)-heme o + diphosphate [RHEA:28070]
  Location: Cell inner membrane; Multi-pass membrane protein
  Evidence for the pathway: by sequence model
